Downstream pathways of ZDHHC5
ZDHHC5: a pivotal palmitoyltransferase orchestrating signaling networks – unraveling mechanisms and therapeutic horizons. Yan-Wen Wang, et al. Biomark Res. 2026;14(NA). PMC13307720, F3

Downstream pathways of ZDHHC5. A. ZDHHC5 catalyzes the S-palmitoylation of Frizzled-5, a modification that is potentiated upon HFS or cLTP. These stimuli elevate endogenous Wnt7a levels. This palmitoylation reduces the endocytosis of Frizzled-5 and promotes its plasma membrane localization. B. The palmitoylation of NCX1, mediated by plasma membrane-localized ZDHHC5, results in its functional inactivation. C. ZDHHC5-catalyzed palmitoylation of Gαs and Gαi enhances their membrane anchoring and stability, which promotes AC activation, cAMP accumulation, and subsequent PKA signaling, thereby ultimately increasing cardiomyocyte contractility. D. ZDHHC5 catalyzes the palmitoylation of lamin A. The level of lamin a palmitoylation is negatively correlated with myoblast differentiation: low levels promote differentiation, whereas high levels inhibit it. E. ZDHHC5 activates the PI3K/AKT/mTOR signaling pathway, thereby inhibiting autophagy and exacerbating the senescence of MSCs. F. Following autophagy induction, ZDHHC5 undergoes clathrin-mediated endocytosis and is trafficked to intracellular compartments, where it catalyzes the S-palmitoylation of ATG9A. Impaired ATG9A S-palmitoylation results in defects in autophagy initiation and autophagosome formation. G. GOLGA7 forms a mutually stabilizing complex with ZDHHC5 at the plasma membrane, which plays a critical role in a novel non-apoptotic cell death pathway induced by the small molecule CIL56. CIL56 blocks anterograde trafficking from the golgi to the plasma membrane, whereas the ZDHHC5–GOLGA7 complex mediates retrograde trafficking. This imbalance leads to protein accumulation and mislocalization, triggering a unique form of cell death. H. Golga7b acts as an accessory subunit that stabilizes the plasma membrane localization of ZDHHC5 by preventing its clathrin/AP2-mediated endocytosis. The ZDHHC5-Golga7b complex interacts with desmosomal components, including Dsg2 and Pkp3, which are palmitoylated by ZDHHC5. Loss of either ZDHHC5 or Golga7b disrupts the membrane localization of Dsg2 and desmosome reassembly, impairing intercellular adhesion in cardiac and epithelial tissues. I. ZDHHC5 mediates the palmitoylation of PCDH7. The two proteins co-localize at the cell surface during metaphase and at the cleavage furrow during cytokinesis. This spatiotemporal targeting enables PCDH7 to maintain RhoA activity and ROCK-dependent phosphorylation of myosin light chain (pMLC), thereby enhancing the actomyosin contractility required for successful abscission and ensuring the faithful completion of cytokinesis

Text mining of the figure suggests these Homo sapiens genes: FZD5, GOLGA7, WNT7A, MTOR, ZDHHC5, PCDH7, ATG9A, GOLGA7B, DSG2, PKP3
